p75NTR negatively regulates cell cycle via SC1
Signed pathway graph from Reactome. Organism: Homo sapiens.

- PRDM4 activates or gives rise to (+) PRDM4
- PRDM4:Histone deacetylase is a complex of PRDM4
- mature NGF homodimer:p75NTR:PRDM4 is a complex of mature NGF homodimer:p75NTR, PRDM4

Genes (2): NGF, PRDM4